Category: Promyelocytes
Organism: Homo sapiens
Source: CellTypist, cell type

Members (7):
- AZU1, CTAG2, CTSG, ELANE, MPO, PRTN3, TRBV10-2